Peptidoglycan biosynthesis in Chlamydia trachomatis serovar A (strain ATCC VR-571B / DSM 19440 / HAR-13)

Class: Cell wall biogenesis

Member: Phospho-N-acetylmuramoyl-pentapeptide-transferase, gene mraY (CTA_0827), UniProt Q3KKT5, EC 2.7.8.13
  UDP-N-acetyl-alpha-D-muramoyl-L-alanyl-gamma-D-glutamyl-meso-2,6-diaminopimeloyl-D-alanyl-D-alanine + di-trans,octa-cis-undecaprenyl phosphate = di-trans,octa-cis-undecaprenyl diphospho-N-acetyl-alpha-D-muramoyl-L-alanyl-D-glutamyl-meso-2,6-diaminopimeloyl-D-alanyl-D-alanine + UMP [RHEA:28386]
  Cofactors: Mg(2+)
  Location: Cell inner membrane; Multi-pass membrane protein
  Evidence for the pathway: by sequence model
Member: UDP-N-acetylglucosamine 1-carboxyvinyltransferase, gene murA (CTA_0497), UniProt Q3KLP3, EC 2.5.1.7
  phosphoenolpyruvate + UDP-N-acetyl-alpha-D-glucosamine = UDP-N-acetyl-3-O-(1-carboxyvinyl)-alpha-D-glucosamine + phosphate [RHEA:18681]
  Location: Cytoplasm
  Evidence for the pathway: by sequence model
Member: UDP-N-acetylenolpyruvoylglucosamine reductase, gene murB (CTA_0906), UniProt Q3KKK8, EC 1.3.1.98
  UDP-N-acetyl-alpha-D-muramate + NADP(+) = UDP-N-acetyl-3-O-(1-carboxyvinyl)-alpha-D-glucosamine + NADPH + H(+) [RHEA:12248]
  Cofactors: FAD
  Location: Cytoplasm
  Function: Cell wall formation.
  Evidence for the pathway: by sequence model
Member: UDP-N-acetylmuramoylalanine--D-glutamate ligase, gene murD (CTA_0828), UniProt Q3KKT4, EC 6.3.2.9
  UDP-N-acetyl-alpha-D-muramoyl-L-alanine + D-glutamate + ATP = UDP-N-acetyl-alpha-D-muramoyl-L-alanyl-D-glutamate + ADP + phosphate + H(+) [RHEA:16429]
  Location: Cytoplasm
  Function: Cell wall formation. Catalyzes the addition of glutamate to the nucleotide precursor UDP-N-acetylmuramoyl-L-alanine (UMA).
  Evidence for the pathway: by sequence model
Member: UDP-N-acetylmuramoyl-L-alanyl-D-glutamate--2,6-diaminopimelate ligase, gene murE (CTA_0291), UniProt Q3KM93, EC 6.3.2.13
  UDP-N-acetyl-alpha-D-muramoyl-L-alanyl-D-glutamate + meso-2,6-diaminopimelate + ATP = UDP-N-acetyl-alpha-D-muramoyl-L-alanyl-gamma-D-glutamyl-meso-2,6-diaminopimelate + ADP + phosphate + H(+) [RHEA:23676]
  Cofactors: Mg(2+)
  Location: Cytoplasm
  Function: Catalyzes the addition of meso-diaminopimelic acid to the nucleotide precursor UDP-N-acetylmuramoyl-L-alanyl-D-glutamate (UMAG) in the biosynthesis of bacterial cell-wall peptidoglycan.
  Evidence for the pathway: by sequence model
Member: UDP-N-acetylglucosamine--N-acetylmuramyl-(pentapeptide) pyrophosphoryl-undecaprenol N-acetylglucosamine transferase, gene murG (CTA_0831), UniProt Q3KKT1, EC 2.4.1.227
  di-trans,octa-cis-undecaprenyl diphospho-N-acetyl-alpha-D-muramoyl-L-alanyl-D-glutamyl-meso-2,6-diaminopimeloyl-D-alanyl-D-alanine + UDP-N-acetyl-alpha-D-glucosamine = di-trans,octa-cis-undecaprenyl diphospho-[N-acetyl-alpha-D-glucosaminyl-(1->4)]-N-acetyl-alpha-D-muramoyl-L-alanyl-D-glutamyl-meso-2,6-diaminopimeloyl-D-alanyl-D-alanine + UDP + H(+) [RHEA:31227]
  Location: Cell inner membrane; Peripheral membrane protein; Cytoplasmic side
  Evidence for the pathway: by sequence model
